Reaction: (R)-lactate (MNXM1371362) + 2 Ferricytochrome c (MNXM731952) = 2 H(+) (MNXM1) + pyruvate (MNXM23) + 2 Ferrocytochrome c (MNXM731957)
Mass and charge balanced.
Compounds:
- (R)-lactate (MNXM1371362; chebi:16004), C3H5O3, charge -1, SMILES C[C@@H](O)C(=O)[O-]
- Ferricytochrome c (MNXM731952; keggC:C00125), C42H44FeN8O8S2*4, charge 1, SMILES [*]NC(=O)[C@H](CSC(C)C1=C(C)/C2=C/C3=C(C(C)SC[C@H](NC([*])=O)C(=O)N[*])C(C)=C4/C=C5\N=C(/C=C6C(/CCC(=O)O)=C(C)/C(=C/C1=N2)N/6[Fe+]N43)C(CCC(=O)O)=C5C)NC([*])=O
- H(+) (MNXM1; mnx:PROTON), H, charge 1, SMILES [H+]
- pyruvate (MNXM23; chebi:15361), C3H3O3, charge -1, SMILES CC(=O)C(=O)[O-]
- Ferrocytochrome c (MNXM731957; keggC:C00126), C42H44FeN8O8S2*4, charge 0, SMILES [*]NC(=O)[C@H](CSC(C)C1=C(C)/C2=C/C3=C(C(C)SC[C@H](NC([*])=O)C(=O)N[*])C(C)=C4/C=C5\N=C(/C=C6C(/CCC(=O)O)=C(C)/C(=C/C1=N2)N/6[Fe]N43)C(CCC(=O)O)=C5C)NC([*])=O

The same reaction in each source database:
- KEGG: (R)-Lactate + 2 Ferricytochrome c <=> Pyruvate + 2 Ferrocytochrome c + 2 H+

Names: (R)-lactate:ferricytochrome-c 2-oxidoreductase; D-lactate dehydrogenase (cytochrome)
EC numbers: 1.1.2.4 (D-lactate dehydrogenase (cytochrome))
Source identifiers: KEGG R00197
MetaNetX MNXR151784
